MNXR167606: reaction in the MetaNetX namespace

Reaction: (2E,11Z,14Z,17Z,20Z)-hexacosapentaenoyl-CoA + H2O = (3R)-hydroxy-(11Z,14Z,17Z,20Z)-hexacosatetraenoyl-CoA
Mass and charge balanced.
Compounds:
- (2E,11Z,14Z,17Z,20Z)-hexacosapentaenoyl-CoA (MNXM145965; chebi:76421), C47H72N7O17P3S, charge -4, SMILES CCCCC/C=C\C/C=C\C/C=C\C/C=C\CCCCCCC/C=C/C(=O)SCCNC(=O)CCNC(=O)[C@H](O)C(C)(C)COP(=O)([O-])OP(=O)([O-])OC[C@H]1O[C@@H](N2C=NC3=C2N=CN=C3N)[C@H](O)[C@@H]1OP(=O)([O-])[O-]
- H2O (WATER; mnx:WATER), H2O, charge 0, SMILES [H]O[H]
- (3R)-hydroxy-(11Z,14Z,17Z,20Z)-hexacosatetraenoyl-CoA (MNXM145990; chebi:76420), C47H74N7O18P3S, charge -4, SMILES CCCCC/C=C\C/C=C\C/C=C\C/C=C\CCCCCCC[C@@H](O)CC(=O)SCCNC(=O)CCNC(=O)[C@H](O)C(C)(C)COP(=O)([O-])OP(=O)([O-])OC[C@H]1O[C@@H](N2C=NC3=C2N=CN=C3N)[C@H](O)[C@@H]1OP(=O)([O-])[O-]

The same reaction in each source database:
- Rhea 39351: (3R)-hydroxy-(11Z,14Z,17Z,20Z)-hexacosatetraenoyl-CoA = (2E,11Z,14Z,17Z,20Z)-hexacosapentaenoyl-CoA + H2O
